Organism: Homo sapiens
Source: CollecTRI2
Regulator class: other regulator or complex
Content: signed links from curated resources and from text mining of abstracts (ExTRI2); counts in brackets are statements of an increase or a decrease

Activated targets (1):
- TNF (tumor necrosis factor): SIGNOR (2 up, 0 down); PMID 11901318

Regulator: HBA1 (hemoglobin subunit alpha 1)
